30 reactions in ModelSEED biochemistry, ordered through shared intermediates.

1. rxn06232 | 1-(1-Alkenyl)-sn-glycero-3-phosphocholine aldehydohydrolase | H2O + 1-Alkenylglycerophosphocholine <=> Glycerophosphocholine + RCHO | EC 3.3.2.2
2. rxn06313 | Acyl-CoA:1-O-alk-1-enyl-glycero-3-phosphocholine 2-O-acyltransferase | 1-Alkenylglycerophosphocholine + Acyl-CoA <=> CoA + Plasmenylcholine | EC 2.3.1.104, 2.3.1.25
3. rxn06601 | ATP:1-O-alkyl-sn-glycerol 3-phosphotransferase | ATP + 1-Alkyl-sn-glycerol <=> ADP + H+ + 1-Alkyl-sn-glycero-3-phosphate | EC 2.7.1.93
4. rxn06386 | Acetyl-CoA:1-alkyl-sn-glycero-3-phosphate 2-O-acetyltransferase | Acetyl-CoA + 1-Alkyl-sn-glycero-3-phosphate <=> CoA + 2-Acetyl-1-alkyl-sn-glycero-3-phosphate | EC 2.3.1.105
5. rxn06385 | 1-Alkyl-2-acetyl-sn-glycero-3-phosphate phosphohydrolase | H2O + 2-Acetyl-1-alkyl-sn-glycero-3-phosphate <=> Phosphate + 1-Alkyl-2-acetyl-sn-glycerol | EC 3.1.3.59
6. rxn06652 | CDP-choline:1-alkyl-2-acetylglycerol cholinephosphotransferase | CDPcholine + 1-Alkyl-2-acetyl-sn-glycerol <=> CMP + H+ + 2-Acetyl-1-alkyl-sn-glycero-3-phosphocholine | EC 2.7.8.2
7. rxn03077 | 1-Alkyl-2-acetyl-sn-glycero-3-phosphocholine acetohydrolase | H2O + 2-Acetyl-1-alkyl-sn-glycero-3-phosphocholine <=> Acetate + H+ + 1-Alkyl-sn-glycero-3-phosphocholine | EC 3.1.1.47
8. rxn02462 | Acetyl-CoA:1-alkyl-sn-glycero-3-phosphocholine 2-O-acetyltransferase | Acetyl-CoA + 1-Alkyl-sn-glycero-3-phosphocholine <=> CoA + 2-Acetyl-1-alkyl-sn-glycero-3-phosphocholine | EC 2.3.1.67
9. rxn06644 | 1-Acyl-glycerone-3-phosphate:long-chain-alcohol O-3-phospho-2-oxopropanyltransferase | Long-chain alcohol + Acylglycerone phosphate <=> Long-chain acid anion + O-Alkylglycerone phosphate | EC 2.5.1.26
10. rxn06314 | CDPcholine:1-alkenyl-2-acylglycerol cholinephosphotransferase | CDPcholine + 1-Alkenyl-2-acylglycerol <=> CMP + H+ + Plasmenylcholine | EC 2.7.8.22
11. rxn06374 | 1-(1-Alkenyl)-sn-glycero-3-phosphoethanolamine aldehydohydrolase | H2O + 1-Alkenylglycerophosphoethanolamine <=> Glycerophosphoethanolamine + RCHO | EC 3.3.2.5
12. rxn06379 | Acyl-CoA:1-alkyl-sn-glycero-3-phosphocholine O-acyltransferase | 1-Alkyl-sn-glycero-3-phosphocholine + Acyl-CoA <=> CoA + 1-Radyl-2-acyl-sn-glycero-3-phosphocholine | EC 2.3.1.23, 2.3.1.63
13. rxn07264 | Plasmanylcholine 2-acylhydrolase | H2O + 1-Radyl-2-acyl-sn-glycero-3-phosphocholine <=> Carboxylic acid + 1-Alkyl-sn-glycero-3-phosphocholine | EC 3.1.1.4
14. rxn06610 | 1-Alkyl-2-acyl-sn-glycero-3-phosphate phosphohydrolase | H2O + 2-Acyl-1-alkyl-sn-glycero-3-phosphate <=> Phosphate + 1-Alkyl-2-acylglycerol | EC 3.1.3.4
15. rxn07100 | CDPethanolamine:1-alkyl-2-acylglycerol ethanolaminephosphotransferase | CDPethanolamine + 1-Alkyl-2-acylglycerol <=> CMP + H+ + 1-Alkyl-2-acylglycerophosphoethanolamine | EC 2.7.8.1
16. rxn06730 | O-1-Alkyl-2-acyl-sn-glycero-3-phosphoethanolamine,hydrogen-donor:oxygen oxidoreductase | O2 + AH2 + 1-Alkyl-2-acylglycerophosphoethanolamine <=> 2 H2O + A + Plasmenylethanolamine | EC 1.14.99.19
17. rxn07256 | Plasmenylethanolamine 2-acylhydrolase | H2O + Plasmenylethanolamine <=> Carboxylic acid + 1-Alkenylglycerophosphoethanolamine | EC 3.1.1.4
18. rxn06686 | Acyl-CoA:1-alkenylglycerophosphoethanolamine O-acyltransferase | 1-Alkenylglycerophosphoethanolamine + Acyl-CoA <=> CoA + Plasmenylethanolamine | EC 2.3.1.121
19. rxn07258 | Plasmenylethanolamine ethanolamine phosphohydrolase | H2O + Plasmenylethanolamine <=> H+ + Phosphoethanolamine + 1-Alkenyl-2-acylglycerol | EC 3.1.4.3
20. rxn06663 | R04360 | NADP + 1-Alkyl-sn-glycero-3-phosphate <=> NADPH + H+ + O-Alkylglycerone phosphate | EC 1.1.1.101
21. rxn06664 | Acyl-CoA:1-alkyl-sn-glycero-3-phosphate 2-O-acyltransferase | Acyl-CoA + 1-Alkyl-sn-glycero-3-phosphate <=> CoA + 2-Acyl-1-alkyl-sn-glycero-3-phosphate | EC 2.3.1.-
22. rxn06666 | Acyl-CoA:1-O-alkyl-2-acetyl-sn-glycerol O-acyltransferase | Acyl-CoA + 1-Alkyl-2-acetyl-sn-glycerol <=> CoA + 1-O-Alkyl-2-acetyl-3-acyl-sn-glycerol | EC 2.3.1.125
23. rxn07257 | Lysoplasmalogen ethanolamine phosphohydrolase | H2O + 1-Alkenylglycerophosphoethanolamine <=> H+ + Phosphoethanolamine + 1-(1-Alkenyl)-sn-glycerol | EC 3.1.4.-
24. rxn07259 | R07382 | Acyl-CoA + 1-(1-Alkenyl)-sn-glycero-3-phosphate <=> CoA + 2-Acyl-1-(1-alkenyl)-sn-glycero-3-phosphate | EC 2.3.1.-
25. rxn07260 | R07383 | H2O + 2-Acyl-1-(1-alkenyl)-sn-glycero-3-phosphate <=> Phosphate + 1-Alkenyl-2-acylglycerol | EC 3.1.3.-
26. rxn07261 | R07384 | CMP + H+ + Plasmenylethanolamine <=> CDPethanolamine + 1-Alkenyl-2-acylglycerol | EC 2.7.8.1
27. rxn07262 | R07385 | H2O + Plasmenylethanolamine <=> H+ + Aminoethanol + 2-Acyl-1-(1-alkenyl)-sn-glycero-3-phosphate | EC 3.1.4.4
28. rxn07263 | R07386 | Choline + Plasmenylethanolamine <=> Aminoethanol + Plasmenylcholine | EC 2.6.-.-
29. rxn07265 | 1-(1-Alkenyl)-sn-glycero-3-phosphoethanolamine ethanolaminehydrolase | H2O + 1-Alkenylglycerophosphoethanolamine <=> H+ + Aminoethanol + 1-(1-Alkenyl)-sn-glycero-3-phosphate | EC 3.1.4.39
30. rxn07266 | R07389 | CDPcholine + 1-Alkyl-2-acylglycerol <=> CMP + H+ + 1-Radyl-2-acyl-sn-glycero-3-phosphocholine | EC 2.7.8.2

Name of this KEGG pathway: Ether lipid metabolism